Tumor suppressor p53 promotes ferroptosis in oxidative stress conditions independent of modulation of ferroptosis by p21, CDKs, RB, and E2F
Tumor suppressor p53 promotes ferroptosis in oxidative stress conditions independent of modulation of ferroptosis by p21, CDKs, RB, and E2F. Nishanth Kuganesan, et al. J Biol Chem. 2021 Dec;297(6):101365. PMC8661017, F13

Multiple proferroptotic and antiferroptotic signals emanate from core cell cycle regulators. We provide evidence that p53 regulates ferroptosis independently of p21. E2F1 functions via p21-dependent and p21-independent mechanisms to suppress ferroptosis. Nutlin-3a inhibits ferroptosis in a p53-independent manner. Both CDKs and RB family modulate ferroptosis. It is possible that CDKs generate phosphorylated RB species to modulate ferroptosis. The classical cell cycle pathway linking these proteins is not shown but includes induction of p21 by p53, inhibition of CDKs by p21, phosphorylation of RB by CDKs, and release of E2F1. All of these regulatory linkages are expected to influence the ultimate ferroptotic outcome. CDKs, cyclin-dependent kinases; RB, retinoblastoma.
